F-box only protein 18 (gene FBXO18, UniProt Q8NFZ0, HMDBP11736, locus 10p15.1); also called F-box DNA helicase 1

Organism: Homo sapiens
EC: 5.6.2.4
Specific function: DNA-dependent ATPase. Unwinds double-stranded DNA in a 3' to 5' direction. Probably recognizes and binds to some phosphorylated proteins and promotes their ubiquitination and degradation.
Domains: UvrD-helicase (PF00580), UvrD_C (PF13361)

Associated metabolites:
Adenosine triphosphate; Water; ADP; Phosphate

Gene Ontology:
Cellular component: nucleus
Molecular function: DNA binding; ATP-dependent DNA helicase activity; ATP binding